Curated chemical-gene interactions, Comparative Toxicogenomics Database
Organism: Mus musculus

The compound results in increased expression of protein:
- Bdnf, Nfe2l2 (PMID 24991814)

The compound results in increased expression of mRNA:
- Gdnf (PMID 24991814)

The compound results in increased secretion of protein:
- Gdnf (PMID 24991814)

Interactions in context:
- the compound affects the reaction [SMAD3 protein modified form affects the reaction [Diethylnitrosamine results in increased expression of ACTA2 protein]] (PMID 33290806)
- the compound inhibits the reaction [Diethylnitrosamine results in increased expression of ACTA2 protein] (PMID 33290806)
- the compound inhibits the reaction [Cisplatin results in increased expression of BAX protein] (PMID 33952797)
- the compound inhibits the reaction [1-Methyl-4-phenyl-1,2,3,6-tetrahydropyridine results in decreased expression of BDNF protein] (PMID 24991814)
- the compound inhibits the reaction [1-Methyl-4-phenylpyridinium results in increased expression of CASP1 mRNA] (PMID 33994527)
- the compound inhibits the reaction [1-Methyl-4-phenylpyridinium results in increased expression of CASP1 protein] (PMID 33994527)
- the compound inhibits the reaction [[Air Pollutants results in increased abundance of Particulate Matter] which results in decreased expression of CAT protein] (PMID 35795853)
- the compound inhibits the reaction [Diethylnitrosamine results in decreased expression of CDKN1A protein] (PMID 33290806)
- the compound inhibits the reaction [SMAD3 protein modified form affects the reaction [Diethylnitrosamine results in decreased expression of CDKN1A protein]] (PMID 33290806)
- the compound inhibits the reaction [[Air Pollutants results in increased abundance of Particulate Matter] which results in increased expression of CXCL1 mRNA] (PMID 35795853)
- the compound inhibits the reaction [[Air Pollutants results in increased abundance of Particulate Matter] which results in increased expression of CXCL1 protein] (PMID 35795853)
- NFE2L2 protein affects the reaction [the compound results in increased expression of GDNF mRNA] (PMID 24991814)
- NFE2L2 protein affects the reaction [the compound results in increased secretion of GDNF protein] (PMID 24991814)
- the compound affects the reaction [SMAD3 protein modified form affects the reaction [Diethylnitrosamine results in increased expression of GPT protein]] (PMID 33290806)
- the compound inhibits the reaction [Diethylnitrosamine results in increased expression of GPT protein] (PMID 33290806)
- the compound affects the reaction [SMAD3 protein modified form affects the reaction [Diethylnitrosamine results in increased expression of GSTP1 protein]] (PMID 33290806)
- the compound inhibits the reaction [Cisplatin results in decreased expression of HMOX1 mRNA] (PMID 33952797)
- NFE2L2 protein affects the reaction [the compound inhibits the reaction [Lipopolysaccharides results in increased secretion of IL1B protein]] (PMID 24991814)
- the compound inhibits the reaction [1-Methyl-4-phenyl-1,2,3,6-tetrahydropyridine results in increased expression of IL1B protein] (PMID 24991814)
- the compound inhibits the reaction [1-Methyl-4-phenylpyridinium results in increased expression of IL1B mRNA] (PMID 33994527)
- the compound inhibits the reaction [1-Methyl-4-phenylpyridinium results in increased expression of IL1B protein] (PMID 33994527)
- the compound inhibits the reaction [[Air Pollutants results in increased abundance of Particulate Matter] which results in increased expression of IL1B mRNA] (PMID 35795853)
- the compound inhibits the reaction [[Air Pollutants results in increased abundance of Particulate Matter] which results in increased expression of IL1B protein] (PMID 35795853)
- the compound inhibits the reaction [Lipopolysaccharides results in increased secretion of IL1B protein] (PMID 24991814)
- the compound inhibits the reaction [Diethylnitrosamine results in increased expression of MYC protein] (PMID 33290806)
- the compound inhibits the reaction [SMAD3 protein mutant form affects the reaction [Diethylnitrosamine results in increased expression of MYC protein]] (PMID 33290806)
- SMAD3 protein modified form affects the reaction [the compound inhibits the reaction [Diethylnitrosamine results in increased expression of MYC protein]] (PMID 33290806)
- the compound inhibits the reaction [[Air Pollutants results in increased abundance of Particulate Matter] which results in increased expression of MYD88 mRNA] (PMID 35795853)
- the compound inhibits the reaction [[Air Pollutants results in increased abundance of Particulate Matter] which results in increased expression of MYD88 protein] (PMID 35795853)
- NFE2L2 protein affects the reaction [the compound inhibits the reaction [Lipopolysaccharides results in increased secretion of TNF protein]] (PMID 24991814)
- the compound inhibits the reaction [1-Methyl-4-phenyl-1,2,3,6-tetrahydropyridine results in decreased expression of NFE2L2 protein] (PMID 24991814)
- the compound inhibits the reaction [Cisplatin results in decreased expression of NFE2L2 protein] (PMID 33952797)
- the compound results in increased secretion of and affects the localization of NFE2L2 protein (PMID 24991814)
- the compound inhibits the reaction [1-Methyl-4-phenylpyridinium results in increased expression of NLRP3 mRNA] (PMID 33994527)
- the compound inhibits the reaction [1-Methyl-4-phenylpyridinium results in increased expression of NLRP3 protein] (PMID 33994527)
- the compound inhibits the reaction [[Air Pollutants results in increased abundance of Particulate Matter] which results in increased expression of NLRP3 mRNA] (PMID 35795853)
- the compound inhibits the reaction [[Air Pollutants results in increased abundance of Particulate Matter] which results in increased expression of NLRP3 protein] (PMID 35795853)
- the compound inhibits the reaction [1-Methyl-4-phenylpyridinium results in decreased expression of NQO1 mRNA] (PMID 33994527)
- the compound inhibits the reaction [1-Methyl-4-phenylpyridinium results in decreased expression of NQO1 protein] (PMID 33994527)
- the compound inhibits the reaction [Cisplatin results in decreased expression of NQO1 mRNA] (PMID 33952797)
- the compound inhibits the reaction [1-Methyl-4-phenylpyridinium results in decreased expression of NRF1 mRNA] (PMID 33994527)
- the compound inhibits the reaction [1-Methyl-4-phenylpyridinium results in decreased expression of NRF1 protein] (PMID 33994527)
- the compound affects the reaction [Diethylnitrosamine affects the expression of SERPINE1 protein] (PMID 33290806)
- the compound affects the reaction [SMAD3 protein modified form affects the reaction [Diethylnitrosamine affects the expression of SERPINE1 protein]] (PMID 33290806)
- the compound affects the reaction [SMAD3 protein mutant form affects the reaction [Diethylnitrosamine affects the expression of SERPINE1 protein]] (PMID 33290806)
- the compound inhibits the reaction [1-Methyl-4-phenylpyridinium results in decreased expression of SIRT3 protein] (PMID 33994527)
- the compound affects the reaction [Diethylnitrosamine results in decreased expression of SMAD3 protein modified form] (PMID 33290806)
- the compound inhibits the reaction [Diethylnitrosamine results in increased phosphorylation of SMAD3 protein] (PMID 33290806)
- the compound inhibits the reaction [SMAD3 protein modified form affects the reaction [Diethylnitrosamine results in decreased expression of SMAD3 protein modified form]] (PMID 33290806)
- the compound inhibits the reaction [SMAD3 protein modified form affects the reaction [Diethylnitrosamine results in increased phosphorylation of SMAD3 protein]] (PMID 33290806)
- SMAD3 protein modified form affects the susceptibility to the compound (PMID 33290806)
- the compound inhibits the reaction [1-Methyl-4-phenylpyridinium results in decreased expression of SOD1 protein] (PMID 33994527)
- the compound inhibits the reaction [1-Methyl-4-phenylpyridinium results in decreased expression of TFAM mRNA] (PMID 33994527)
- the compound inhibits the reaction [1-Methyl-4-phenylpyridinium results in decreased expression of TFAM protein] (PMID 33994527)
- the compound inhibits the reaction [[Air Pollutants results in increased abundance of Particulate Matter] which results in increased expression of TGFB1 mRNA] (PMID 35795853)
- the compound inhibits the reaction [[Air Pollutants results in increased abundance of Particulate Matter] which results in increased expression of TGFB1 protein] (PMID 35795853)
- the compound inhibits the reaction [[Air Pollutants results in increased abundance of Particulate Matter] which results in increased expression of TLR4 mRNA] (PMID 35795853)
- the compound inhibits the reaction [[Air Pollutants results in increased abundance of Particulate Matter] which results in increased expression of TLR4 protein] (PMID 35795853)
- the compound inhibits the reaction [1-Methyl-4-phenyl-1,2,3,6-tetrahydropyridine results in increased expression of TNF protein] (PMID 24991814)
- the compound inhibits the reaction [[Air Pollutants results in increased abundance of Particulate Matter] which results in increased expression of TNF mRNA] (PMID 35795853)
- the compound inhibits the reaction [[Air Pollutants results in increased abundance of Particulate Matter] which results in increased expression of TNF protein] (PMID 35795853)
- the compound inhibits the reaction [Lipopolysaccharides results in increased secretion of TNF protein] (PMID 24991814)
- the compound inhibits the reaction [[Air Pollutants results in increased abundance of Particulate Matter] which results in increased expression of TRAF6 mRNA] (PMID 35795853)
- the compound inhibits the reaction [[Air Pollutants results in increased abundance of Particulate Matter] which results in increased expression of TRAF6 protein] (PMID 35795853)

Effects on cell and tissue processes:
- the compound inhibits the reaction [1-Methyl-4-phenyl-1,2,3,6-tetrahydropyridine results in increased cell death], in Substantia Nigra, Neurons (PMID 24991814)
- the compound inhibits the reaction [1-Methyl-4-phenylpyridinium results in increased cell death], in Embryo, Mammalian, Mesencephalon, Cells, Cultured (PMID 24991814)
- the compound inhibits the reaction [1-Methyl-4-phenylpyridinium results in increased cell death], in Embryo, Mammalian, Mesencephalon, Dopaminergic Neurons, Cells, Cultured (PMID 24991814)
- the compound inhibits the reaction [Lipopolysaccharides results in increased cell death], in Embryo, Mammalian, Mesencephalon, Cells, Cultured (PMID 24991814)
- the compound inhibits the reaction [Diethylnitrosamine results in increased collagen fibril organization], in Liver (PMID 33290806)
- SMAD3 protein modified form affects the reaction [the compound inhibits the reaction [Diethylnitrosamine results in increased collagen fibril organization]], in Liver (PMID 33290806)
- the compound inhibits the reaction [1-Methyl-4-phenyl-1,2,3,6-tetrahydropyridine results in decreased directional locomotion] (PMID 24991814)
- the compound inhibits the reaction [1-Methyl-4-phenylpyridinium results in decreased dopamine uptake], in Embryo, Mammalian, Mesencephalon, Cells, Cultured (PMID 24991814)
- the compound inhibits the reaction [Lipopolysaccharides results in decreased dopamine uptake], in Embryo, Mammalian, Mesencephalon, Cells, Cultured (PMID 24991814)
- the compound inhibits the reaction [[[Air Pollutants results in increased abundance of Particulate Matter] which affects glutathione metabolic process] which results in decreased abundance of Glutathione], in Lung (PMID 35795853)
- the compound inhibits the reaction [Diethylnitrosamine results in increased inflammatory response], in Liver (PMID 33290806)
- SMAD3 protein modified form affects the reaction [the compound inhibits the reaction [Diethylnitrosamine results in increased inflammatory response]], in Liver (PMID 33290806)
- the compound inhibits the reaction [[Air Pollutants results in increased abundance of Particulate Matter] which results in increased leukocyte migration involved in inflammatory response], in Lung (PMID 35795853)
- the compound inhibits the reaction [[[Air Pollutants results in increased abundance of Particulate Matter] which results in increased leukocyte migration involved in inflammatory response] which results in increased macrophage migration], in Lung, Macrophages (PMID 35795853)
- the compound inhibits the reaction [[[Air Pollutants results in increased abundance of Particulate Matter] which results in increased leukocyte migration involved in inflammatory response] which results in increased neutrophil migration], in Lung, Neutrophils (PMID 35795853)
- the compound inhibits the reaction [Cisplatin results in increased lipid oxidation], in Myocardium (PMID 33952797)
- the compound inhibits the reaction [[Cisplatin results in increased lipid oxidation] which results in increased abundance of Malondialdehyde], in Myocardium (PMID 33952797)
- the compound inhibits the reaction [[Air Pollutants results in increased abundance of Particulate Matter] which results in increased macrophage migration], in Lung, Macrophages (PMID 35795853)
- the compound inhibits the reaction [1-Methyl-4-phenyl-1,2,3,6-tetrahydropyridine results in increased microglial cell activation], in Brain, Microglia (PMID 24991814)
- the compound inhibits the reaction [1-Methyl-4-phenylpyridinium results in increased negative regulation of mitochondrial membrane potential], in Brain, Neural Stem Cells, Cell Line, Tumor (PMID 33994527)
- the compound inhibits the reaction [[Air Pollutants results in increased abundance of Particulate Matter] which results in increased neutrophil migration], in Lung, Neutrophils (PMID 35795853)
- the compound inhibits the reaction [1-Methyl-4-phenyl-1,2,3,6-tetrahydropyridine results in increased nitric oxide biosynthetic process], in Brain (PMID 24991814)
- the compound inhibits the reaction [1-Methyl-4-phenylpyridinium results in increased positive regulation of apoptotic process], in Brain, Neural Stem Cells, Cell Line, Tumor (PMID 33994527)
- the compound inhibits the reaction [Cisplatin results in increased positive regulation of apoptotic process], in Myocardium (PMID 33952797)
- the compound inhibits the reaction [Cisplatin results in increased positive regulation of cytolysis], in Myocardium (PMID 33952797)
- the compound inhibits the reaction [1-Methyl-4-phenylpyridinium results in increased positive regulation of lipid catabolic process], in Brain, Neural Stem Cells, Cell Line, Tumor (PMID 33994527)
- the compound inhibits the reaction [1-Methyl-4-phenylpyridinium results in increased positive regulation of reactive oxygen species biosynthetic process], in Brain, Neural Stem Cells, Cell Line, Tumor (PMID 33994527)

Compound: salvianolic acid B (MeSH C076944)
